EC 2.7.7.B22: transposase (BRENDA) (part 2 of 2)
Reaction: binds to the ends of a transposon (DNA that moves) and catalyzes the movement of the transposon to another part of the genome by a cut and paste mechanism or a replicative transposition mechanism

Localisation:
- loss of the nuclear localization signal (NLS) domain results in expression in the cytoplasm but not in the nucleus; Carassius auratus [Shen 2016]
- nucleus; Escherichia coli O103:H2, Zea mays, Homo sapiens, Halobacterium salinarum [Thakker 2016, Lamb-Palmer 2013, Carpentier 2014, Gomes-Filho 2015]
- nucleus (15 aa residues (LLFSPKRARLDTNNF) located from 656 to 670 aa within the C-terminus of Tgf2 transposase can function as a nuclear localization signal (NLS) to assist the transfer of the transposase into the nucleus where it mediates DNA transposition); Carassius auratus [Shen 2016]
- nucleus (a monopartite nuclear localization signal (NLS, 656-670 aa) is located at the C-terminus); Carassius auratus [Jiang 2016]

Variants:
- construction of C-terminal deletion mutants, i.e. pEGFP-C1-Tgf2TPDELTA31C containing a 31-aa C-terminal deletion of Tgf2 transposase that included the predicted 15-amino acid NLS, pEGFP-C1-Tgf2TPDELTA120N containing a 120-aa N-terminal deletion of Tgf2 transposase, and pEGFP-C1-Tgf2TPDELTA16C containing a 16-aa C-terminal deletion of Tgf2 transposase. Loss of the nuclear localization signal (NLS) domain results in expression in the cytoplasm but not in the nucleus; Carassius auratus [Shen 2016]
- construction of diverse truncation mutants of TnsB, TnsC, and TnsD, and of double-mutant MBP-TnsC361555 P468A/L470A; Escherichia coli [Choi 2014]
- contruction of two truncated recombinant Tgf2 transposases with deletions in the N-terminal zinc finger domain, S1- and S2-Tgf2TPase, from goldfish cDNAs. Both truncated Tgf2TPases lost their DNA-binding ability in vitro, specifically at the ends of Tgf2 transposon than native L-Tgf2TPase. Mutant S1- and S2-Tgf2TPases mediate gene transfer in the zebrafish genome in vivo at a significantly lower efficiency (21%-25%), in comparison with L-Tgf2TPase (56% efficiency). Compared to L-Tgf2TPase, truncated Tgf2TPases catalyze imprecise excisions with partial deletion of TE ends and/or plasmid backbone insertion/deletion. The gene integration into the zebrafish genome mediated by truncated Tgf2TPases is imperfect, creating incomplete 8-bp target site duplications at the insertion sites; Carassius auratus [Jiang 2016]
- design of two additional hyperactive transposase variants using the enzyme crystal structure, evaluation of structure-based engineering of tailored SB transposases, overview; Homo sapiens [Voigt 2016]
- development of a simple and precise method for genome manipulation in Escherichia coli that alters the gene sequence without leaving foreign DNA in the chromosome. This strategy involves PCR amplification of a DNA cassette containing ISHp608-LE (left end)-antibiotic resistance gene-counterselection marker-ISHp608-RE (right end) by using primers containing extensions homologous to the adjacent regions of the target gene on the chromosome. The lambda Red-mediated recombination of the PCR product and antibiotic resistance screening results in transformants with a modified gene target. The ISHp608-LE-antibiotic resistance gene-counterselection marker-ISHp608-RE cassette can then be excised using a temperature sensitive plasmid expressing the TnpA transposase, which precisely cleaves ISHp608-LE and ISHp608-RE without leaving a scar sequence. For introduction of IS608 LE and RE into the gene of interest, lambda-Red recombination is utilized, which does not require in vitro manipulations such as restriction digestion, ligation or construction of a suicide vector. Diagram of plasmids containing selectable and excisable IS608 cassettes, overview; Escherichia coli O103:H2 [Thakker 2016]
- generation of strain Rev2, by Rev 1 double in-frame deletion mutation in ISBm-1 transposase and GI-2 phage integrase giving mutant strain Rev2, improves the stability of Brucella melitensis Rev 1 vaccine. The parental Rev 1 strain, the Rev 2 double mutant DELTAISBm1DELTAint strain, and the virulent Bacillus melitensis strain H38 (as a control) are inoculated; Brucella melitensis [Mancilla 2013]
- introduction of mutation I212S to variant SB100X increases solubility. Additional substitution C176S generates a remarkably high solubility. Mutations C197S, C304S and C316S compromise protein solubility; Homo sapiens [Querques 2019]
- mutations of predicted catalytic residues abolish both DNA cleavage and strand-transfer. Kat1 mutants defective for cleavage in vitro are also defective for mating-type switching; Kluyveromyces lactis [Chiruvella 2016]
- C130A/C133A (mutant losES detectable DNA binding); Kluyveromyces lactis [Chiruvella 2016]
- C130A/C133A (mutations in the BED zinc-finger domain, result in an unspecific nuclease activity); Kluyveromyces lactis [Chiruvella 2016]
- C402A/H405A (mutant binds DNA normally and is critical for hairpin formation); Kluyveromyces lactis [Chiruvella 2016]
- C402A/H405A (mutant completely blocks hairpinning and switching, but still generates nicks in the DNA); Kluyveromyces lactis [Chiruvella 2016]
- D228N/E648Q (site-directed mutagenesis); Carassius auratus [Jiang 2016]
- D310A (mutation in the catalytic DDE-motif, catalytically inactive); Kluyveromyces lactis [Chiruvella 2016]
- D377A (mutation in the catalytic DDE-motif, catalytically inactive); Kluyveromyces lactis [Chiruvella 2016]
- E279D (a catalytically inactive transposase mutant); Homo sapiens [Voigt 2016]
- E895A (mutation in the catalytic DDE-motif, catalytically inactive); Kluyveromyces lactis [Chiruvella 2016]
- introduction of three point mutations into the interface disrupting the octamer shows that the resulting dimers are catalytically active in vitro. Generation of dimers by deleting the helix and surrounding residues, HermesDELTA497-516, also leads to active dimers in vitro, that can catalyze all of the catalytic steps. Although Hermes dimers are hyperactive in vitro at low ionic strength, their activities are severely reduced under more physiologically relevant conditions. Hermes dimers are inactive in vivo; Musca domestica [Hickman 2014]
- K212R/P214R/G251R/A338V (i.e. Tn5-059, mutant displays a lowered GC insertion bias. Tn5-059 reduces AT dropout and increases uniformity of genome coverage in both bacterial genomes and human genome); Escherichia coli [Kia 2017]
- K339 (site-directed mutagenesis, the mutant shows 20% reduced activity compared to the wild-type enzyme); Homo sapiens [Voigt 2016]
- N280 (site-directed mutagenesis, the mutant shows 50% reduced activity compared to the wild-type enzyme); Homo sapiens [Voigt 2016]
- N280/K339 (site-directed mutagenesis, almost catalytically inactive mutant); Homo sapiens [Voigt 2016]
- W576A (mutation predicted to be impaired for hairpin formation, mutant is active for DNA cleavage and supports wild type levels of mating-type switching); Kluyveromyces lactis [Chiruvella 2016]

Subunits:
- AcTPase is an 807aa protein and consists of three N-terminal nuclear localization signals (residues 44-206), a bipartite DNA binding domain (159-206), a catalytic core domain, and a highly conserved C-terminal dimerization domain (674-754). The catalytic core domain of AcTPase is thought to form a retroviral integrase-like fold; Zea mays [Lamb-Palmer 2013]
- amino acid sequence analysis based on Phyre2 prediction suggests that Tgf2 transposase contains an N-terminal zinc finger BED domain (65-120 aa), a helix-turn-helix (HTH) binding structure (163-201 aa) and an RNase-H domain (211-683 aa) with an insertion domain (362-493 aa). The cNLS mapper predicts the presence of a monopartite NLS (656-670 aa) of 15 amino acids (LLFSPKRARLDTNNF) within the RNase-H domain at the C-terminus of Tgf2 transposase. This predicted NLS is located downstream of the DDE residues (D228, D295 and E648). Construction of a 3D model of the NLS and DDE signature of Tgf2 transposase, molecular architecture of full-length Tgf2 transposase overview; Carassius auratus [Shen 2016]
- domain structure of SB transposase enzyme, and solution conformation of full-length DNA-binding domain of SB transposase, [15N,1H]-HSQC spectra, overview. The DNA-binding domain is predicted to have two subdomains, PAI and RED, containing three alpha-helices. Residues 97-123 represent a nuclear localization signal (NLS). The catalytic domain contains three conserved catalytic residues, the DDE motif. NMR solution structure of the PAI subdomain, overview; Homo sapiens [Carpentier 2014]
- in contrast to other members of the P-element superfamily, it has unusually long terminal inverted-repeats (TIRs) that resemble those of Foldback elements. The synaptic complex between Galileo ends may be a complicated structure containing higher-order multimers of the transposase; Drosophila buzzatii [Marzo 2013]
- the SB100X catalytic domain assumes an RNaseH-fold with all catalytic residues assembled in the active site, it contains conserved alpha-helices and beta-strands, structure modeling of the SB transposase/transposon end/target DNA complex using crystal structure, PDB ID 3HOS, overview; Homo sapiens [Voigt 2016]
- the full length Tgf2 transposase (L-Tgf2TPase) consisted of several functional domains: an N-terminal BED zinc finger domain (Cx2Cx19Hx4H, 65-120 aa) involved in DNA binding, dimerization domain defined by amino acids 153-213, presumably involved in the formation of oligomers, as well as in DNA binding, and a C-terminus RNase-H domain comprises amino acids 211-683 presumably the core catalytic domain for DNA excision and transposition. Three conserved amino acids residues (DDE) are identified in the RNase-H catalytic domain of Tgf2 transposase, residues of the DDE (D228, D295 and E648) are extremely close in their spatial distribution. A CX2H motif within the RNase-H catalytic domain of Tgf2 transposase is also identified, which which functions as insertion domain for the correct positioning of the final E648 residue of the catalytic triad in the active site. A monopartite nuclear localization signal (NLS, 656-670 aa) is found at the C-terminus. Domain organization, modeling, overview; Carassius auratus [Jiang 2016]
- trypsin peptide mapping of TnsC; Escherichia coli [Choi 2014]
- x * 80000, about, recombinant His6-tagged enzyme, SDS-PAGE; Carassius auratus [Xu 2015]
- x * 90000, about, recombinant full-length enzyme, SDS-PAGE; Zea mays [Lamb-Palmer 2013]
- dimer (tertiary structure of SB transposase and protein core, overview); Homo sapiens [Abrusan 2016]
- homodimer; Escherichia coli [Ellis 2015]
- homodimer (2 * 16379, calculated from sequence); Thermoplasma acidophilum [Kang 2006]
- More while isolated dimers are active in vitro for all the chemical steps of transposition, only octamers are active in vivo. The octamer can provide not only multiple specific DNA-binding domains to recognize repeated subterminal sequences within the transposon ends, which are important for activity, but also multiple non-specific DNA binding surfaces for target capture, bipartite DNA recognition at hAT transposon ends. Overall architecture of the Hermes transpososome, the nucleoprotein assembly that carries out DNA transposition, overview; Musca domestica [Hickman 2014]
- octamer a tetramer of dimers, the dimer is the fundamental catalytic unit; Musca domestica [Hickman 2014]

Molecular weight:
- 16379 Da (2 * 16379, calculated from sequence); Thermoplasma acidophilum [Kang 2006]
- 80000 Da; Carassius auratus [Xu 2015]
- 90000 Da; Zea mays [Lamb-Palmer 2013]

pH optimum:
- 7.2 (assay at); Homo sapiens [Voigt 2016]
- 7.6 (assay at); Escherichia coli [Choi 2014]

Temperature optimum:
- 25 °C (assay at); Homo sapiens [Voigt 2016]
- 30 °C (assay at); Escherichia coli [Choi 2014]
- 30-37 °C (assay at); Escherichia coli O103:H2 [Thakker 2016]

Thermal stability:
- 95 °C (stable up to, variant SB100X carrying mutations I212S/C176S); Homo sapiens [Querques 2019]

Crystal structure:
- cocrystal structures of the Hermes transposase bound to DNA that mimics the reaction step immediately prior to hairpin formation. A large DNA conformational change occurs between the initial cleavage step and subsequent hairpin formation that changes which strand is acted upon by a single active site. The complement of divalent metal ions bound by the catalytically essential DDE residues, and the identity of the -2 flanking base pair affect the conformationbal change. For efficient hairpin formation an A:T basepair is favored at the -2 position. The histidine residue within a conserved C/DxxH motif interacts directly with the scissile phosphate; Musca domestica [BRENDA reference 762045]
- hanging drop vapor diffusion method at 24°C, crystal structure of the enzyme in both Mn2+-bound and Mn2+-free forms; Saccharolobus solfataricus [Lee 2005]
- hanging-drop vapour-diffusion method, crystallized at 24°C using a reservoir solution consisting of 100 mM Na HEPES pH 7.5 and 20%(v/v) ethanol. X-ray diffraction data are collected to 1.78 A. The crystals belong to the monoclinic space group P2(1), with unit-cell parameters a = 65.00, b = 34.07, c = 121.58 A, alpha = 90, beta = 100.20, gamma = 90; Thermoplasma acidophilum [Kang 2006]
- puriifed recombinant tagged transposase catalytic domain SB100X, residues 114-340, by hanging drop vapour diffusion method, mixing of 0.002 ml of 19 mg/ml protein in 20 mM HEPES, pH 7.2, 50 mM NaCl, 2% v/v glycerol, 10 mM MgCl2, and 0.2 mM TCEP, with 0.002 ml of precipitant solution containing 0.1 M Na-citrate, pH 4.8, and 3.2 M ammonium sulfate, 4°C, 5 days, X-ray diffraction structure determination and analysis at 1.40 A resolution, PDB ID 3HOS; Homo sapiens [Voigt 2016]

Cloning:
- cloning of the junctions of the integrated Tgf2 cis-element and the surrounding genomic DNA using inverse PCR. Four EGFP-positive blunt snout bream are sampled from the group coinjected with donor plasmid with recombinant Tgf2 TPase. An 8-bp direct repeat of target DNA at the integration site, the signature of hAT family transposons, is created adjacent to both ends of Tgf2 at the integration sites in all fish, indicating the recombinant Tgf2 TPase insertions occur by transposition, recombinant expression of soluble His6-tagged enzyme in Escherichia coli strain Rossetta 1 (DE3); Carassius auratus [Xu 2015]
- DNA sequence determination and analysis of several IS1341-type transposases (tnpB genes), existence of sense overlapping transcripts (sotRNAs) for all IS1341-type transposases in Halobacterium salinarum strain NRC-1, condition-dependent differential regulation between sotRNAs and their cognate genes. Identification of a UUCA tetraloop motif that is present in other archaea (ncRNA family HgcC) and in a Halobacterium salinarum intergenic ncRNA derived from a palindrome associated transposable elements (PATE). Overexpression of one sotRNA and the PATE-derived RNA harboring the tetraloop motif improves Halobacterium salinarum growth, indicating that these ncRNAs are functional. IS1341-type transposase genes harbor the right end (RE) of the IS element, which may explain the sotRNA motifs found as a retained structure formed at DNA level, also stable at RNA level, i.e. the RE-like tetraloop; Halobacterium salinarum [Gomes-Filho 2015]
- expression in Escherichia coli; Escherichia coli, Homo sapiens, Kluyveromyces lactis [Kia 2017, Querques 2019, Chiruvella 2016]
- expression in HEK-293 and HeLa cells and in mice; Tribolium castaneum [BRENDA reference 762040]
- expression of wild-type and mutant enzyme Tgf2TPase and transposons in Escherichia coli strain Rosetta1 (DE3); Carassius auratus [Jiang 2016]
- full-length Hermes expressed in eukaryotic cells, such as budding yeast and Sf9 cells, similarly forms a large multimeric species consistent with an octamer as judged by gel filtration; Musca domestica [Hickman 2014]
- Galileo gene structure comparisons in Drosophila species, overview; Drosophila buzzatii [Marzo 2013]
- gene APM_2825, unrooted similarity tree of IS1634 transposases and alignment of C-terminal region, overview. Insertion number determination of IS1634-21, IS1634-2, and IS1634-3, DNA sequence determination and analysis, qPCR and inverse PCR expression analysis, determination of inverted repeats and sites; Acidiphilium sp. PM [Diaz-Maldonado 2015]
- gene EC990741_2310, TN10 includes genes jemA, jemB, jemC, tetR, tetA, tetC, and tetD and the left and right genes IS10L and IS10R, IS10R encodes a functional transposase protein that catalyzes the chemical steps in Tn10/IS10 transposition; Escherichia coli [Ellis 2015]
- genes tnsABCDE, recombinant expression in Escherichia coli strain ER2566 from an pCYB1 intein vector, recombinant expression of TnsC1-85 as MBP-fusion protein in Escherichia coli strain BL21Star(DE3) pET101/DTOPO-TnsD1-309His; Escherichia coli [Choi 2014]
- His-tagged PAI subdomain of SB transposase (N terminal residues G1-Q53), cloned into pET 21a(+) vector, is expressed in soluble form in Escherichia coli strain BL21-A1; Homo sapiens [Leighton 2014]
- insertion sequence IS1634, gene Mbar_A1742, Unrooted similarity tree of IS1634 transposases and alignment of C-terminal region, overview; Methanosarcina barkeri [Diaz-Maldonado 2015]
- IS608 encoded transposase gene tnpA, DNA sequence determination and analysis; Escherichia coli O103:H2 [Thakker 2016]
- overexpressed in intact form in Escherichia coli; Thermoplasma acidophilum [Kang 2006]
- recombinant expression of N-terminally His6-tagged enzyme in Escherichia coli strain Rosetta2 (DE3) in soluble form, end-point RT-PCR confirms the integrity of AcTPase mRNA during cell culture, RT-PCR expression analysis; Zea mays [Lamb-Palmer 2013]
- recombinant expression of N-terminally thioredoxinA-6xHis-tagged wild-type and mutant enzymes in Escherichia coli strain RosettaII(DE3); Homo sapiens [Voigt 2016]
- recombinant expression of wild-type and mutant enzymes from plasmid pEGFP-C1, which contains EGFP driven froma CMV promoter, in HEK-293 cells; Carassius auratus [Shen 2016]

Purification:
- recombinant N-terminally His6-tagged enzyme from Escherichia coli strain Rosetta2 (DE3) by nickel affinity chromatography; Zea mays [Lamb-Palmer 2013]
- recombinant N-terminally thioredoxinA-6xHis-tagged wild-type and mutant enzymes from Escherichia coli strain RosettaII(DE3) by nickel affinity chromatography; Homo sapiens [Voigt 2016]
- recombinant soluble His6-tagged enzyme from Escherichia coli strain Rossetta 1 (DE3) by nickel affinity chromatography, identification of the recombinant enzyme by MALDI-TOF-TOF tandem MS analysis; Carassius auratus [Xu 2015]
- recombinant TnsC1-85 MBP-fusion protein from Escherichia coli strain BL21Star(DE3) pET101/DTOPO-TnsD1309His, co-purification of the TnsC and TnsD fragments by nickel affinity chromatography, TnsC1-85 interacts directly with TnsD1-309; Escherichia coli [Choi 2014]
- soluble His-tagged PAI subdomain of SB transposase from Escherichia coli strain BL21-A1 by nickel affinity chromatography; Homo sapiens [Leighton 2014]

Application:
- analysis (Tn5 transposase is capable of direct tagmentation of RNA/DNA hybrids in vitro. This activity can be used to replace the traditional library construction procedure of RNA sequencing. Results of transposase-assisted RNA/DNA hybrids Co-tagmEntation are compared to traditional RNA-seq methods in terms of detected gene number, gene body coverage, gene expression measurement, library complexity, and differential expression analysis); Escherichia coli [Lu 2020]
- analysis (mutant K212R/P214R/G251R/A338V, i.e. Tn5-059, displays a lowered GC insertion bias. Tn5-059 reduces AT dropout and increases uniformity of genome coverage in both bacterial genomes and human genome. Tn5-059 generates a higher library diversion when compared to Nextera v2 for human exomes. When used for human exomes, Tn5-059 delivers consistent library insert size over a range of input DNA, allowing up to a tenfold variance from the 50 ng input recommendation); Escherichia coli [Kia 2017]
- medicine (Sleeping Beauty (SB) transposon is a nonviral gene transfer vector, already used in clinical trials. Full-length dysferlin transfer by the hyperactive sleeping beauty transposase restores dysferlin-deficient muscle, which can be used for nonviral gene delivery of full-length human dysferlin into muscle cells, along with a successful and efficient transplantation into skeletal muscle, important advances towards successful gene therapy of dysferlin-deficient muscular dystrophy); Homo sapiens [Escobar 2016]
- medicine (an hyperactive variant with enhanced solubility and stability can be delivered with transposon DNA to genetically modify cell lines and embryonic, hematopoietic and induced pluripotent stem cells. The variant is used to generate chimeric antigen receptor T-cells, which exhibit potent anti-tumor activity in vitro and in xenograft mice. The variant spontaneously penetrates cells, enabling modification of induced pluripotent stem cells and generation of generate chimeric antigen receptor T-cells without the use of transfection reagents); Homo sapiens [Querques 2019]
- medicine (plasmid based delivery of the sleeping beauty transposase SB100X system reveals significantly increased integration efficiencies compared with the hyperactive sleeping beauty transposase HSB5. Up to eightfold and 100fold increased integration efficiencies are observed compared with the hyperactive SB transposase HSB5 and the inactive transposase mSB, respectively. Transposon copy numbers per cell are doubled with SB100X compared with HSB5. This hybrid vector system represents a tool for achieving stabilized transgene expression in cycling cells and for treatment of numerous genetic disorders); Homo sapiens [Boehme 2016]
- molecular biology (Sleeping Beauty is a prominent Tc1/mariner superfamily DNA transposon that provides a popular genome engineering tool in a broad range of organisms. It is mobilized by a transposase enzyme that catalyses DNA cleavage and integration at short specific sequences at the transposon ends); Homo sapiens [Voigt 2016]
- molecular biology (the maize activator (Ac) transposase recognizes and excises Ac and Dissociation (Ds) elements and mediates insertion elsewhere in the genome. Insertions of Ds can cause disruption in gene sequences and hence are important functional genomics tool for tagging and cloning of unknown gene sequences); Zea mays [Lamb-Palmer 2013]
- molecular biology (transposases are important tools in genome engineering. The first DNA transposon tool capable for gene transfer in vertebrates is Sleeping Beauty (SB), which is reconstructed from extinct Tc1/mariner transposons in fish. Sleeping Beauty, and especially its hyperactive variant is still one of the most widely used transposon tools, in human clinical trials); Homo sapiens [Abrusan 2016]

Names used:
- Ac transposase; Zea mays [Lamb-Palmer 2013]
- AcTPase; Zea mays [Lamb-Palmer 2013]
- APM_2825; Acidiphilium sp. PM [Diaz-Maldonado 2015]
- Buster; Tribolium castaneum [BRENDA reference 762040]
- DbuzGalileo; Drosophila buzzatii [Marzo 2013]
- DNA transposase; Musca domestica [Hickman 2014]
- ECO103_3558; Escherichia coli O103:H2 [Thakker 2016]
- Galileo transposase; Drosophila buzzatii [Marzo 2013]
- hAT transposase; Tribolium castaneum [BRENDA reference 762040]
- hAT-transposase 1; Kluyveromyces lactis [Chiruvella 2016]
- Hermes; Musca domestica [Hickman 2014]
- Hermes transposase; Musca domestica [BRENDA reference 762045]
- Hsmar1 transposase; Homo sapiens [Claeys Bouuaert 2017]
- IS10 transposase; Escherichia coli [Ellis 2015]
- IS1341-type transposase; Halobacterium salinarum [Gomes-Filho 2015]
- IS1634 transposase; Methanosarcina barkeri, Acidiphilium sp. PM [Diaz-Maldonado 2015]
- IS200 transposase; Saccharolobus solfataricus [Lee 2005]
- IS30-like transposase; Saccharolobus solfataricus [Ammendola 1998]
- IS608; Escherichia coli O103:H2 [Thakker 2016]
- IS711; Brucella melitensis [Mancilla 2013]
- ISC1041; Saccharolobus solfataricus [Ammendola 1998]
- Kat1; Kluyveromyces lactis [Chiruvella 2016]
- maize activator transposase; Zea mays [Lamb-Palmer 2013]
- mariner transposase; Homo sapiens [Claeys Bouuaert 2017]
- Mbar_A1742; Methanosarcina barkeri [Diaz-Maldonado 2015]
- Rev 1 transposase; Brucella melitensis [Mancilla 2013]
- Rev 2 transposase; Brucella melitensis [Mancilla 2013]
- SB transposase; Homo sapiens [Abrusan 2016, Carpentier 2014]
- SB100X; Homo sapiens [Boehme 2016, Querques 2019]
- SETMAR; Homo sapiens [Claeys Bouuaert 2017]
- sleeping beauty transposase; Homo sapiens [Escobar 2016, Abrusan 2016, Voigt 2016, Leighton 2014, Carpentier 2014, Boehme 2016, Querques 2019]
- SSO1474 (locus name); Saccharolobus solfataricus [Lee 2005]
- Ta0474; Thermoplasma acidophilum [Kang 2006]
- Tgf2 TPase; Carassius auratus [Xu 2015]
- Tgf2 transposase; Carassius auratus [Shen 2016, Xu 2015, Jiang 2016]
- Tgf2TPase; Carassius auratus [Jiang 2016]
- Tn5; Escherichia coli [Lu 2020]
- Tn5 transposase; Escherichia coli [Kia 2017]
- Tn7 transposase; Escherichia coli [Choi 2014]
- TnpA; Escherichia coli [Kia 2017, Lu 2020]
- TnpA 155-amino acid transposase; Escherichia coli O103:H2 [Thakker 2016]
- TnpA transposase; Escherichia coli O103:H2 [Thakker 2016]
- TnsA; Escherichia coli [Choi 2014]
- TnsB; Escherichia coli [Choi 2014]
- transposase for transposon Tn5; Escherichia coli [Lu 2020]
- wbk IS transposase; Brucella melitensis [Mancilla 2013]
- wbkA flanking transposase; Brucella melitensis [Mancilla 2013]
- wbkA-flanking IS; Brucella melitensis [Mancilla 2013]

References:
[Kang 2006] Kang, J.Y.; Lee, H.H.; Kim, do J.; Han, S.H.; Kim, O.; Kim, H.S.; Lee, S.J.; Suh, S.W. Overexpression, crystallization and preliminary X-ray crystallographic analysis of a putative transposase from Thermoplasma acidophilum encoded by the Ta0474 gene (2006), Acta Crystallogr. Sect. F, 62, 1147-1149.
[Ammendola 1998] Ammendola, S.; Politi, L.; Scandurra, R. Cloning and sequencing of ISC1041 from the archaeon Sulfolobus solfataricus MT-4, a new member of the IS30 family of insertion elements (1998), FEBS Lett., 428, 217-223.
[Lee 2005] Lee, H.H.; Yoon, J.Y.; Kim, H.S.; Kang, J.Y.; Kim K.H.; Kim, D.J.; Ha, J.Y.; Mikami, B.; Yoon, H.J.; Suh, S.W. Crystal structure of a metal ion-bound IS200 transposase (2005), J. Biol. Chem., 281, 4261-4266.
[Thakker 2016] Thakker, C.; Lin, K.; Martini-Stoica, H.; Bennett, G.N. Use of transposase and ends of IS608 enables precise and scarless genome modification for modulating gene expression and metabolic engineering applications in Escherichia coli (2016), Biotechnol. J., 11, 80-90.
[Hickman 2014] Hickman, A.B.; Ewis, H.E.; Li, X.; Knapp, J.A.; Laver, T.; Doss, A.L.; Tolun, G.; Steven, A.C.; Grishaev, A.; Bax, A.; Atkinson, P.W.; Craig, N.L.; Dyda, F. Structural basis of hAT transposon end recognition by Hermes, an octameric DNA transposase from Musca domestica (2014), Cell, 158, 353-367.
[Marzo 2013] Marzo, M.; Liu, D.; Ruiz, A.; Chalmers, R. Identification of multiple binding sites for the THAP domain of the Galileo transposase in the long terminal inverted-repeats (2013), Gene, 525, 84-91.
[Shen 2016] Shen, X.D.; Hou, F.; Chen, J.; Jiang, X.Y.; Zou, S.M. Identification of nuclear localization signal within goldfish Tgf2 transposase (2016), Gene, 593, 21-27.
[Lamb-Palmer 2013] Lamb-Palmer, N.; Singh, M.; Dalton, J.; Singh, J. Prokaryotic expression and purification of soluble maize Ac transposase (2013), Mol. Biotechnol., 54, 685-691.
[Xu 2015] Xu, H.L.; Shen, X.D.; Hou, F.; Cheng, L.D.; Zou, S.M.; Jiang, X.Y. Prokaryotic expression and purification of soluble goldfish Tgf2 transposase with transposition activity (2015), Mol. Biotechnol., 57, 94-100.
[Ellis 2015] Ellis, M.J.; Trussler, R.S.; Haniford, D.B. Hfq binds directly to the ribosome-binding site of IS10 transposase mRNA to inhibit translation (2015), Mol. Microbiol., 96, 633-650.
[Escobar 2016] Escobar, H.; Schoewel, V.; Spuler, S.; Marg, A.; Izsvak, Z. Full-length dysferlin transfer by the hyperactive sleeping beauty transposase restores dysferlin-deficient muscle (2016), Mol. Ther. Nucleic Acids, 5, e277.
[Abrusan 2016] Abrusan, G.; Yant, S.R.; Szilagyi, A.; Marsh, J.A.; Mates, L.; Izsvak, Z.; Barabas, O.; Ivics, Z. Structural determinants of sleeping beauty transposase activity (2016), Mol. Ther., 24, 1369-1377.
[Voigt 2016] Voigt, F.; Wiedemann, L.; Zuliani, C.; Querques, I.; Sebe, A.; Mates, L.; Izsvak, Z.; Ivics, Z.; Barabas, O. Sleeping Beauty transposase structure allows rational design of hyperactive variants for genetic engineering (2016), Nat. Commun., 7, 11126.
[Leighton 2014] Leighton, G.O.; Konnova, T.A.; Idiyatullin, B.; Hurr, S.H.; Zuev, Y.F.; Nesmelova, I.V. The folding of the specific DNA recognition subdomain of the sleeping beauty transposase is temperature-dependent and is required for its binding to the transposon DNA (2014), PLoS ONE, 9, e112114.
[Choi 2014] Choi, K.Y.; Spencer, J.M.; Craig, N.L. The Tn7 transposition regulator TnsC interacts with the transposase subunit TnsB and target selector TnsD (2014), Proc. Natl. Acad. Sci. USA, 111, E2858-E2865.
[Carpentier 2014] Carpentier, C.E.; Schreifels, J.M.; Aronovich, E.L.; Carlson, D.F.; Hackett, P.B.; Nesmelova, I.V. NMR structural analysis of Sleeping Beauty transposase binding to DNA (2014), Protein Sci., 23, 23-33.
[Gomes-Filho 2015] Gomes-Filho, J.V.; Zaramela, L.S.; Italiani, V.C.; Baliga, N.S.; Vencio, R.Z.; Koide, T. Sense overlapping transcripts in IS1341-type transposase genes are functional non-coding RNAs in archaea (2015), RNA Biol., 12, 490-500.
[Diaz-Maldonado 2015] Diaz-Maldonado, H.; Gomez, M.J.; Moreno-Paz, M.; San Martin-Uriz, P.; Amils, R.; Parro, V.; Lopez de Saro, F.J. Transposase interaction with the beta sliding clamp: effects on insertion sequence proliferation and transposition rate (2015), Sci. Rep., 5, 13329.
[Jiang 2016] Jiang, X.Y.; Hou, F.; Shen, X.D.; Du, X.D.; Xu, H.L.; Zou, S.M. The N-terminal zinc finger domain of Tgf2 transposase contributes to DNA binding and to transposition activity (2016), Sci. Rep., 6, 27101.
[Mancilla 2013] Mancilla, M.; Grillo, M.J.; de Miguel, M.J.; Lopez-Goni, I.; San-Roman, B.; Zabalza-Barangua, A.; Moriyon, I. Deletion of the GI-2 integrase and the wbkA flanking transposase improves the stability of Brucella melitensis Rev 1 vaccine (2013), Vet. Res., 44, 105.
[Kia 2017] Kia, A.; Gloeckner, C.; Osothprarop, T.; Gormley, N.; Bomati, E.; Stephenson, M.; Goryshin, I.; He, M.M. Improved genome sequencing using an engineered transposase (2017), BMC Biotechnol., 17, 006 .
[Lu 2020] Lu, B.; Dong, L.; Yi, D.; Zhang, M.; Zhu, C.; Li, X.; Yi, C. Transposase-assisted tagmentation of RNA/DNA hybrid duplexes (2020), eLife, 9, 1-16 .
[Boehme 2016] Boehme, P.; Zhang, W.; Solanki, M.; Ehrke-Schulz, E.; Ehrhardt, A. A high-capacity adenoviral hybrid vector system utilizing the hyperactive sleeping beauty Transposase SB100X for enhanced integration (2016), Mol. Ther. Nucleic Acids, 5, e337 .
[Querques 2019] Querques, I.; Mades, A.; Zuliani, C.; Miskey, C.; Alb, M.; Grueso, E.; Machwirth, M.; Rausch, T.; Einsele, H.; Ivics, Z.; Hudecek, M.; Barabas, O. A highly soluble Sleeping Beauty transposase improves control of gene insertion (2019), Nat. Biotechnol., 37, 1502-1512 .
[Claeys Bouuaert 2017] Claeys Bouuaert, C.; Chalmers, R. A single active site in the mariner transposase cleaves DNA strands of opposite polarity (2017), Nucleic Acids Res., 45, 11467-11478 .
[BRENDA reference 762040] BRENDA reference 762040 
[BRENDA reference 762045] BRENDA reference 762045 
[Chiruvella 2016] Chiruvella, K.K.; Rajaei, N.; Jonna, V.R.; Hofer, A.; Astroem, S.U. Biochemical characterization of Kat1 a domesticated hAT-transposase that induces DNA hairpin formation and MAT-switching (2016), Sci. Rep., 6, 21671 .